Organism: Escherichia coli str. K-12 substr. MG1655
Source: Abasy Atlas

Repressed targets (1):
- fecI (b4293), RNA polymerase, sigma 19 factor: weak evidence

Regulon: fecR regulon
Regulator gene: b4292, ferric citrate regulator FecR
